Caption: Overview of plant hormone signal transduction pathway in quinoa. This diagram represents the signaling pathway of eight plant hormones in quinoa. Through the proteins in the light green frames we can specifically know which hormonal pathways are involved among the common DEGs in both quinoa genotypes under salt stress
Paper: Transcriptome analysis and differential gene expression profiling of two contrasting quinoa genotypes in response to salt stress. Pibiao Shi, et al. BMC Plant Biol. 2020;20:568. PMC7774241, F7
Pathway figure: Plant hormone signal transduction pathway in quinoa
